# CYP11B1
Type: protein
Organism: Homo sapiens
Identifier: P15538
Protein name: Cytochrome P450 11B1, mitochondrial

Targets:
1. CYP11B1 up-regulates the quantity of corticosterone (small molecule) by chemical modification. PMID 33117906
2. CYP11B1 up-regulates the quantity of cortisol (small molecule) by chemical modification. PMID 9814482
3. CYP11B1 down-regulates the quantity of 11-deoxycorticosterone (small molecule) by chemical modification. PMID 33117906
4. CYP11B1 down-regulates the quantity of 11-deoxycortisol (small molecule) by chemical modification. PMID 9814482